Two current models of Hh signaling
A Quantification of Pathway Components Supports a Novel Model of Hedgehog Signal Transduction. Shohreh F. Farzan, et al. J Biol Chem. 2009 Oct 16;284(42):28874-28884. PMC2781433, F1

Two current models of Hh signaling. A, one-complex model. B, two-complex model. See text for details. PM, plasma membrane; VM, vesicular membranes; MT, microtubules; and HSC, Hedgehog signaling complex consisting of Fu, Cos2, and Ci. The various activities of components are indicated by color (red, repressor; green, activator), and CiACT refers to a highly activated state. Sufu (not depicted) is predicted to be cytosolic by these models.

Possible Homo sapiens genes, matched automatically to the figure's text: SMO, FUT1, EDNRB
